# RUSC1
Type: protein
Organism: Homo sapiens
Identifier: Q9BVN2
Protein name: AP-4 complex accessory subunit RUSC1

Targets:
1. RUSC1 stabilizes IKBKG. PMID 19365808
2. RUSC1 up-regulates Neurite_outgrowth (phenotype) by binding (indirect). PMID 15024033